4'-hydroxy-4,4'-diapolycopen-4-al (cpd34571) in ModelSEED biochemistry

formula C30H38O2, charge 0, mass 430.629; SMILES C/C(C=O)=C\C=C\C(C)=C\C=C\C(C)=C\C=C\C=C(C)\C=C\C=C(C)\C=C\C=C(/C)CO; InChIKey ZNMVCRYJMZBRCE-RAGRHNDSSA-N

MetaCyc CPD-20454

Formed in:
- O2 + Donor-H2 + 4,4'-diapolycopene-4-al <=> H2O + Acceptor + 4'-hydroxy-4,4'-diapolycopen-4-al (rxn43725)
Consumed in:
- O2 + Donor-H2 + 4'-hydroxy-4,4'-diapolycopen-4-al <=> H2O + Acceptor + 4',4'-dihydroxy-4,4'-diapolycopen-4-al (rxn47556)